iEK1008: Other Amino Acid Metabolism
Organism: Mycobacterium tuberculosis H37Rv
19 reactions and 20 genes.

- Choline + Nicotinamide adenine dinucleotide → Betaine aldehyde + H+ + Nicotinamide adenine dinucleotide - reduced in the cytosol. Choline dehydrogenase (EC 1.1.1.1), no gene assigned.
- Betaine aldehyde + H2O + Nicotinamide adenine dinucleotide → Glycine betaine + 2 H+ + Nicotinamide adenine dinucleotide - reduced in the cytosol. Betaine-aldehyde dehydrogenase (EC 1.2.1.8), encoded by Rv0223c.
- N2-Acetyl-L-ornithine + H2O → Acetate + Ornithine in the cytosol. Acetylornithine deacetylase (EC 3.5.1.16, 3.5.1.14), no gene assigned. Closed in the default model.
- Acetamide + H2O → Acetate + Ammonium in the cytosol. Amidase (EC 3.5.1.4), encoded by amiC [Rv2888c] or amiB2 [Rv1263] or amiD [Rv3375] or amiA2 [Rv2363] or Rv3175.
- D-Alanine + H2O + O2 → Hydrogen peroxide + Ammonium + Pyruvate in the cytosol. D amino acid oxidase (EC 1.4.3.19, 1.4.3.3), encoded by aao [Rv1905c].
- Formate + Nicotinamide adenine dinucleotide → CO2 + Nicotinamide adenine dinucleotide - reduced in the cytosol. Formate dehydrogenase (EC 1.2.1.2), encoded by (fdhD [Rv2899c] and fdhF [Rv2900c]) or hycE [Rv0087].
- L-Alanine + Reduced glutathione → Cys Gly + 5 L Glutamyl L alanine in the cytosol. G glutamyltransferase (EC 2.3.2.2), encoded by ggtA [Rv0773c] and ggtB [Rv2394].
- Cys Gly + H2O → L-Cysteine + Glycine in the cytosol. Alanyl aminopeptidase (cys-gly) (EC 3.4.11.2, 3.4.13.18, 3.4.11.23, 3.4.11.1, 3.4.13.-), encoded by pepN [Rv2467].
- L-Homoserine + Succinyl-CoA → Coenzyme A + O-Succinyl-L-homoserine in the cytosol. Homoserine O-succinyltransferase (EC 2.3.1.46), no gene assigned.
- H+ + Ammonium hydroxide ⇌ H2O + Ammonium in the cytosol. NH4OH dissociation, no gene assigned.
- L-Methionine Sulfoxide + Reduced thioredoxin → H2O + L-Methionine + Oxidized thioredoxin in the cytosol. L-methionine-S-oxide reductase (EC 1.8.4.14, 1.8.4.13), encoded by msrA [Rv0137c].
- 3'-Phosphoadenylyl sulfate + Reduced thioredoxin ⇌ 2 H+ + Adenosine 3',5'-bisphosphate + Sulfite + Oxidized thioredoxin in the cytosol. Phosphoadenylyl-sulfate reductase (thioredoxin) (EC 1.8.4.8), encoded by cysH [Rv2392].
- H2O + Adenosine 3',5'-bisphosphate → AMP + Phosphate in the cytosol. 3',5'-bisphosphate nucleotidase (EC 3.1.3.7, 3.1.3.97), encoded by cysQ [Rv2131c].
- L-methionine-R-sulfoxide + Reduced thioredoxin → H2O + L-Methionine + Oxidized thioredoxin in the cytosol. L-methionine-R-sulfoxide reductase (EC 1.8.4.14), encoded by msrB [Rv2674].
- D-Glucosamine 1-phosphate ⇌ D-Glucosamine 6-phosphate in the cytosol. Phosphoglucosamine mutase (EC 5.4.2.10), encoded by mrsA [Rv3441c].
- 2-Oxoglutarate + L-Phenylalanine ⇌ L-Glutamate + Phenylpyruvate in the cytosol. Phenylalanine transaminase (EC 2.6.1.57, 2.6.1.5, 2.6.1.9, 2.6.1.1), encoded by aspB [Rv3565] or aspC [Rv0337c].
- 2-Oxoglutarate + L-Tyrosine ⇌ 3-(4-Hydroxyphenyl)pyruvate + L-Glutamate in the cytosol. Tyrosine transaminase (EC 2.6.1.57, 2.6.1.5, 2.6.1.9, 2.6.1.1), encoded by aspB [Rv3565] or aspC [Rv0337c].
- 2-Oxoglutarate + L-Tryptophan ⇌ L-Glutamate + Indolepyruvate in the cytosol. Tryptophan transaminase (EC 2.6.1.27), no gene assigned.
- L-tartrate → H2O + Oxaloacetate in the cytosol. L(+)-tartrate dehydratase (EC 4.2.1.32), no gene assigned.